Regulon: NrtR regulon
Species: Mycobacterium vanbaalenii PYR-1
Database: RegPrecise 3
Biological process: NAD biosynthesis
Effector: Adenosine diphosphate ribose
Regulator family: NrtR
Regulator locus tag: Mvan_2797
Regulog: NrtR - Mycobacteriaceae
Regulator type: Transcription factor
Regulation mode: repressor
Size: 4 genes in 2 operons
Method: comparative genomics reconstruction; positions are relative to the first gene's start codon

Regulated operons:
- nadA-nadB-nadC. Site: GTTTTCGATTGTAAGTCGAAAAC at -47 (score 7.5). Genes: nadA (Mvan_2798): Quinolinate synthetase (EC 4.1.99.-); nadB (Mvan_2799): L-aspartate oxidase (EC 1.4.3.16); nadC (Mvan_2800): Quinolinate phosphoribosyltransferase [decarboxylating] (EC 2.4.2.19).
- nrtR. Site: GTTTTCGACTTACAATCGAAAAC at -23 (score 7.5). Genes: nrtR (Mvan_2797): Nudix-related transcriptional regulator NrtR.
